tRNA guanosine-2'-O-methyltransferase TRM11 homolog (gene TRMT11, UniProt Q7Z4G4, HMDBP09043, locus 6q11.1-q22.33)

Organism: Homo sapiens
EC: 2.1.1.214
Location: Cytoplasmic
General function: Involved in nucleic acid binding
Specific function: Catalytic subunit of an S-adenosyl-L-methionine- dependent tRNA methyltransferase complex that mediates the methylation of the guanosine nucleotide at position 10 (m2G10) in tRNAs
Domains: UPF0020 (PF01170)

Associated metabolites:
S-Adenosylmethionine

Gene Ontology:
Function: methyltransferase activity; transferase activity, transferring one-carbon groups; nucleic acid binding; transferase activity; binding; catalytic activity
Process: metabolic process; cellular metabolic process; one-carbon metabolic process; methylation

References:
PMID 14574404, PMID 15489334, PMID 15592455